References for The LrgB/CidB Holin-like Glycolate/Glycerate Transporter (LrgB/CidB/GGT) Family (TC 2.A.122)

Ahn, S.J., K.C. Rice, J. Oleas, K.W. Bayles, and R.A. Burne. (2010). The Streptococcus mutans Cid and Lrg systems modulate virulence traits in response to multiple environmental signals. Microbiology 156: 3136-3147.
Chen, Y., K. Gozzi, F. Yan, and Y. Chai. (2015). Acetic Acid Acts as a Volatile Signal To Stimulate Bacterial Biofilm Formation. MBio 6: e00392.
Chu, X., R. Xia, N. He, and Y. Fang. (2013). Role of Rot in bacterial autolysis regulation of Staphylococcus aureus NCTC8325. Res. Microbiol. 164: 695-700.
Nguyen-Vo, T.P., S. Ko, H. Ryu, J.R. Kim, D. Kim, and S. Park. (2020). Systems evaluation reveals novel transporter YohJK renders 3-hydroxypropionate tolerance in Escherichia coli. Sci Rep 10: 19064.
Pick, T.R., A. Bräutigam, M.A. Schulz, T. Obata, A.R. Fernie, and A.P. Weber. (2013). PLGG1, a plastidic glycolate glycerate transporter, is required for photorespiration and defines a unique class of metabolite transporters. Proc. Natl. Acad. Sci. USA 110: 3185-3190.
Shim, S.H., S.K. Lee, D.W. Lee, D. Brilhaus, G. Wu, S. Ko, C.H. Lee, A.P.M. Weber, and J.S. Jeon. (2019). Loss of Function of Rice Plastidic Glycolate/Glycerate Translocator 1 Impairs Photorespiration and Plant Growth. Front Plant Sci 10: 1726.
Wang, J. and K.W. Bayles. (2013). Programmed cell death in plants: lessons from bacteria? Trends Plant Sci. 18: 133-139.
Yang, S.J., K.C. Rice, R.J. Brown, T.G. Patton, L.E. Liou, Y.H. Park, and K.W. Bayles. (2005). A LysR-type regulator, CidR, is required for induction of the Staphylococcus aureus cidABC operon. J. Bacteriol. 187: 5893-5900.
Yang, Y., H. Jin, Y. Chen, W. Lin, C. Wang, Z. Chen, N. Han, H. Bian, M. Zhu, and J. Wang. (2012). A chloroplast envelope membrane protein containing a putative LrgB domain related to the control of bacterial death and lysis is required for chloroplast development in Arabidopsis thaliana. New Phytol 193: 81-95.